Curated chemical-gene interactions, Comparative Toxicogenomics Database
Organism: Rattus norvegicus

Interactions in context:
- the compound results in decreased activity of [F2 protein binds to F9 protein binds to F10 protein] (PMID 1279834)

Compound: Pentosan Sulfuric Polyester (MeSH D010426)
